Malonyl-CoA biosynthesis in Streptococcus pneumoniae (strain CGSP14)

Class: Lipid metabolism

Sub-pathway: malonyl-CoA from acetyl-CoA
Step 1 of 1: Acetyl-coenzyme A carboxylase carboxyl transferase subunit alpha, gene accA (SPCG_0425), UniProt B2ILX2, EC 2.1.3.15
  N(6)-carboxybiotinyl-L-lysyl-[protein] + acetyl-CoA = N(6)-biotinyl-L-lysyl-[protein] + malonyl-CoA [RHEA:54728]
  Location: Cytoplasm
  Evidence for the pathway: by sequence model
